Variant: TNNC2 mutation
KEGG variant 7125v1, Homo sapiens
Type: Loss of function
Gene: TNNC2  troponin C2, fast skeletal type

[Variations]
  mutations; OmimVar: 191039

[Networks]
  Cytoskeleton in muscle cells (nt06539)

[Diseases]
  Congenital myopathy (H01810)

[References]
  van de Locht M et al. Pathogenic variants in TNNC2 cause congenital myopathy due to an impaired force response to calcium. J Clin Invest 131:145700 (2021) doi:10.1172/JCI145700
